Organism: Schizosaccharomyces pombe
Source: Gene Ontology annotations (PomBase)

Targets (2):
- rps601 (SPAC13G6.07c), 40S ribosomal protein S6: target of ribosomal protein S6 kinase activity, direct assay, during or as part of positive regulation of cytoplasmic translation, PMID 22976295
- rps602 (SPAPB1E7.12), 40S ribosomal protein eS6: target of ribosomal protein S6 kinase activity, direct assay, during or as part of positive regulation of cytoplasmic translation, PMID 22976295

Protein: psk1
Regulator gene: SPCC4G3.08, serine/threonine protein kinase S6K family Psk1
